A compound

[Properties]
Formula: C6H15O9P
Exact mass: 262.0454
Mol weight: 262.15

[Reactions]
this compound + NADP+ <=> D-Glucose 6-phosphate + NADPH + H+ (R00834, EC 1.1.1.200)
ATP + D-Sorbitol <=> ADP + this compound (R02865, EC 2.7.1.1)
this compound + H2O <=> D-Sorbitol + Orthophosphate (R02866, EC 3.1.3.50)
ITP + D-Sorbitol <=> IDP + this compound (R02867, EC 2.7.1.1)
dATP + D-Sorbitol <=> dADP + this compound (R02868, EC 2.7.1.1)
this compound + NADP+ <=> Sorbose 1-phosphate + NADPH + H+ (R03234, EC 1.1.1.-)
this compound + NAD+ <=> beta-D-Fructose 6-phosphate + NADH + H+ (R05607, EC 1.1.1.140)
Protein N(pi)-phospho-L-histidine + D-Sorbitol <=> Protein histidine + this compound (R05820, EC 2.7.1.198)
this compound + NAD+ <=> D-Fructose 6-phosphate + NADH + H+ (R07133, EC 1.1.1.140)

[Pathways]
Fructose and mannose metabolism (map00051)
Metabolic pathways (map01100)
Phosphotransferase system (PTS) (map02060)

Name of this compound: Sorbitol 6-phosphate
KEGG compound C01096
Also called: D-Sorbitol 6-phosphate; D-Glucitol 6-phosphate

[Cross-references]
CAS: 20479-58-7
PubChem: 4331
ChEBI: 17044
PDB-CCD: S6P[PDBj]
J-GLOBAL: J728.846H
